Subunit: CA1
Organism: Homo sapiens

Complexes listed under this subunit:
1. CA1 x2 [PDB; PDB:8cdz, PDB:7qob, PDB:2fw4, PDB:6ex1, PDB:8q7g, PDB:6xzy, PDB:6xzs, PDB:6xzx]